One subsystem of iEC1349_Crooks, a genome-scale metabolic model of Escherichia coli ATCC 8739: 319 reactions and 240 genes (part 1 of 2).
The model file names no subsystems; reactions are grouped by the subsystem or pathway that their identifiers have in BiGG, VMH, KEGG or MetaCyc, so a group may be only a fragment of its pathway.

- 1,2-Diacyl-sn-glycerol (didodecanoyl, n-C12:0) [periplasm] → 1,2-Diacyl-sn-glycerol (didodecanoyl, n-C12:0) [cytosol]. 1,2 diacylglycerol transport via flipping (periplasm to cytoplasm, n-C12:0), no gene assigned.
- 1,2-Diacyl-sn-glycerol (ditetradecanoyl, n-C14:0) [periplasm] → 1,2-Diacyl-sn-glycerol (ditetradecanoyl, n-C14:0) [cytosol]. 1,2 diacylglycerol transport via flipping (periplasm to cytoplasm, n-C14:0), no gene assigned.
- 1,2-Diacyl-sn-glycerol (ditetradec-7-enoyl, n-C14:1) [periplasm] → 1,2-Diacyl-sn-glycerol (ditetradec-7-enoyl, n-C14:1) [cytosol]. 1,2 diacylglycerol transport via flipping (periplasm to cytoplasm, n-C14:1), no gene assigned.
- 1,2-Diacyl-sn-glycerol (dihexadecanoyl, n-C16:0) [periplasm] → 1,2-Diacyl-sn-glycerol (dihexadecanoyl, n-C16:0) [cytosol]. 1,2 diacylglycerol transport via flipping (periplasm to cytoplasm, n-C16:0), no gene assigned.
- 1,2-Diacyl-sn-glycerol (dihexadec-9-enoyl, n-C16:1) [periplasm] → 1,2-Diacyl-sn-glycerol (dihexadec-9-enoyl, n-C16:1) [cytosol]. 1,2 diacylglycerol transport via flipping (periplasm to cytoplasm, n-C16:1), no gene assigned.
- 1,2-Diacyl-sn-glycerol (dioctadecanoyl, n-C18:0) [periplasm] → 1,2-Diacyl-sn-glycerol (dioctadecanoyl, n-C18:0) [cytosol]. 1,2 diacylglycerol transport via flipping (periplasm to cytoplasm, n-C18:0), no gene assigned.
- 1,2-Diacyl-sn-glycerol (dioctadec-11-enoyl, n-C18:1) [periplasm] → 1,2-Diacyl-sn-glycerol (dioctadec-11-enoyl, n-C18:1) [cytosol]. 1,2 diacylglycerol transport via flipping (periplasm to cytoplasm, n-C18:1), no gene assigned.
- (R)-Propane-1,2-diol [periplasm] ⇌ (R)-Propane-1,2-diol [cytosol]. (R)-Propane-1,2-diol facilitated transport (periplasm), no gene assigned.
- (S)-Propane-1,2-diol [periplasm] ⇌ (S)-Propane-1,2-diol [cytosol]. (S)-Propane-1,2-diol facilitated transport (periplasm), no gene assigned.
- 2,3-diaminopropionate [periplasm] + H+ [periplasm] → 2,3-diaminopropionate [cytosol] + H+ [cytosol]. 2,3-diaminopropionate transport in via proton symport, no gene assigned.
- 2-tetradecanoyl-sn-glycerol 3-phosphate [periplasm] → 2-tetradecanoyl-sn-glycerol 3-phosphate [cytosol]. 2-Acyl-sn-glycero-3-phosphatidate (n-C14:0) transporter via facilitated diffusion (periplasm), encoded by ECOLC_RS04695.
- 2-tetradec-7-enoyl-sn-glycerol 3-phosphate [periplasm] → 2-tetradec-7-enoyl-sn-glycerol 3-phosphate [cytosol]. 2-Acyl-sn-glycero-3-phosphatidate (n-C14:1) transporter via facilitated diffusion (periplasm), encoded by ECOLC_RS04695.
- 2-hexadecanoyl-sn-glycerol 3-phosphate [periplasm] → 2-hexadecanoyl-sn-glycerol 3-phosphate [cytosol]. 2-Acyl-sn-glycero-3-phosphatidate (n-C16:0) transporter via facilitated diffusion (periplasm), encoded by ECOLC_RS04695.
- 1,4-alpha-D-glucan [periplasm] + ATP [cytosol] + H2O [cytosol] → 1,4-alpha-D-glucan [cytosol] + ADP [cytosol] + H+ [cytosol] + Phosphate [cytosol]. 1,4-alpha-D-glucan transport via ABC system (periplasm), encoded by ECOLC_RS21475 and ECOLC_RS21480 and malG and ECOLC_RS21465.
- 2-dodecanoyl-sn-glycerol 3-phosphate [periplasm] → 2-dodecanoyl-sn-glycerol 3-phosphate [cytosol]. 2-Acyl-sn-glycero-3-phosphatidate (n-C12:0) transporter via facilitated diffusion (periplasm), encoded by ECOLC_RS04695.
- 2-hexadec-9-enoyl-sn-glycerol 3-phosphate [periplasm] → 2-hexadec-9-enoyl-sn-glycerol 3-phosphate [cytosol]. 2-Acyl-sn-glycero-3-phosphatidate (n-C16:1) transporter via facilitated diffusion (periplasm), encoded by ECOLC_RS04695.
- 2-octadecanoyl-sn-glycerol 3-phosphate [periplasm] → 2-octadecanoyl-sn-glycerol 3-phosphate [cytosol]. 2-Acyl-sn-glycero-3-phosphatidate (n-C18:0) transporter via facilitated diffusion (periplasm), encoded by ECOLC_RS04695.
- 2-octadec-11-enoyl-sn-glycerol 3-phosphate [periplasm] → 2-octadec-11-enoyl-sn-glycerol 3-phosphate [cytosol]. 2-Acyl-sn-glycero-3-phosphatidate (n-C18:1) transporter via facilitated diffusion (periplasm), encoded by ECOLC_RS04695.
- 2-Acyl-sn-glycero-3-phosphoethanolamine (n-C12:0) [periplasm] → 2-Acyl-sn-glycero-3-phosphoethanolamine (n-C12:0) [cytosol]. 2-Acyl-sn-glycero-3-phosphoethanolamine (n-C12:0) transporter via facilitated diffusion (periplasm), encoded by ECOLC_RS04695.
- 2-Acyl-sn-glycero-3-phosphoethanolamine (n-C14:0) [periplasm] → 2-Acyl-sn-glycero-3-phosphoethanolamine (n-C14:0) [cytosol]. 2-Acyl-sn-glycero-3-phosphoethanolamine (n-C14:0) transporter via facilitated diffusion (periplasm), encoded by ECOLC_RS04695.
- 2-Acyl-sn-glycero-3-phosphoethanolamine (n-C14:1) [periplasm] → 2-Acyl-sn-glycero-3-phosphoethanolamine (n-C14:1) [cytosol]. 2-Acyl-sn-glycero-3-phosphoethanolamine (n-C14:1) transporter via facilitated diffusion (periplasm), encoded by ECOLC_RS04695.
- 2-Acyl-sn-glycero-3-phosphoethanolamine (n-C16:0) [periplasm] → 2-Acyl-sn-glycero-3-phosphoethanolamine (n-C16:0) [cytosol]. 2-Acyl-sn-glycero-3-phosphoethanolamine (n-C16:0) transporter via facilitated diffusion (periplasm), encoded by ECOLC_RS04695.
- 2-Acyl-sn-glycero-3-phosphoethanolamine (n-C16:1) [periplasm] → 2-Acyl-sn-glycero-3-phosphoethanolamine (n-C16:1) [cytosol]. 2-Acyl-sn-glycero-3-phosphoethanolamine (n-C16:1) transporter via facilitated diffusion (periplasm), encoded by ECOLC_RS04695.
- 2-Acyl-sn-glycero-3-phosphoethanolamine (n-C18:0) [periplasm] → 2-Acyl-sn-glycero-3-phosphoethanolamine (n-C18:0) [cytosol]. 2-Acyl-sn-glycero-3-phosphoethanolamine (n-C18:0) transporter via facilitated diffusion (periplasm), encoded by ECOLC_RS04695.
- 2-Acyl-sn-glycero-3-phosphoethanolamine (n-C18:1) [periplasm] → 2-Acyl-sn-glycero-3-phosphoethanolamine (n-C18:1) [cytosol]. 2-Acyl-sn-glycero-3-phosphoethanolamine (n-C18:1) transporter via facilitated diffusion (periplasm), encoded by ECOLC_RS04695.
- 2-Acyl-sn-glycero-3-phosphoglycerol (n-C12:0) [periplasm] → 2-Acyl-sn-glycero-3-phosphoglycerol (n-C12:0) [cytosol]. 2-Acyl-sn-glycero-3-phosphoglycerol (n-C12:0) transporter via facilitated diffusion (periplasm), encoded by ECOLC_RS04695.
- 2-Acyl-sn-glycero-3-phosphoglycerol (n-C14:0) [periplasm] → 2-Acyl-sn-glycero-3-phosphoglycerol (n-C14:0) [cytosol]. 2-Acyl-sn-glycero-3-phosphoglycerol (n-C14:0) transporter via facilitated diffusion (periplasm), encoded by ECOLC_RS04695.
- 2-Acyl-sn-glycero-3-phosphoglycerol (n-C14:1) [periplasm] → 2-Acyl-sn-glycero-3-phosphoglycerol (n-C14:1) [cytosol]. 2-Acyl-sn-glycero-3-phosphoglycerol (n-C14:1) transporter via facilitated diffusion (periplasm), encoded by ECOLC_RS04695.
- 2-Acyl-sn-glycero-3-phosphoglycerol (n-C16:0) [periplasm] → 2-Acyl-sn-glycero-3-phosphoglycerol (n-C16:0) [cytosol]. 2-Acyl-sn-glycero-3-phosphoglycerol (n-C16:0) transporter via facilitated diffusion (periplasm), encoded by ECOLC_RS04695.
- 2-Acyl-sn-glycero-3-phosphoglycerol (n-C16:1) [periplasm] → 2-Acyl-sn-glycero-3-phosphoglycerol (n-C16:1) [cytosol]. 2-Acyl-sn-glycero-3-phosphoglycerol (n-C16:1) transporter via facilitated diffusion (periplasm), encoded by ECOLC_RS04695.
- 2-Acyl-sn-glycero-3-phosphoglycerol (n-C18:0) [periplasm] → 2-Acyl-sn-glycero-3-phosphoglycerol (n-C18:0) [cytosol]. 2-Acyl-sn-glycero-3-phosphoglycerol (n-C18:0) transporter via facilitated diffusion (periplasm), encoded by ECOLC_RS04695.
- 3-Hydroxypropanoate [cytosol] + H+ [cytosol] → 3-Hydroxypropanoate [periplasm] + H+ [periplasm]. 3-hydroxypropionate transport via proton symport (periplasm), no gene assigned.
- 5-Methylthio-D-ribose [cytosol] + H+ [cytosol] → 5-Methylthio-D-ribose [periplasm] + H+ [periplasm]. 5-Methylthio-D-ribose transport via proton symport (periplasm), no gene assigned.
- Acetaldehyde [periplasm] ⇌ Acetaldehyde [cytosol]. Acetaldehyde reversible transport (periplasm), spontaneous (no gene).
- Acetoacetate [periplasm] + H+ [periplasm] ⇌ Acetoacetate [cytosol] + H+ [cytosol]. Acetoacetate transport via proton symport  (periplasm), encoded by ECOLC_RS07640.
- N-Acetyl-D-glucosamine [periplasm] + Phosphoenolpyruvate [cytosol] → N-Acetyl-D-glucosamine 6-phosphate [cytosol] + Pyruvate [cytosol]. N-Acetyl-D-glucosamine transport via PEP:Pyr PTS  (periplasm), encoded by (ECOLC_RS06760 and ECOLC_RS13415 and ECOLC_RS06770 and ECOLC_RS06765) or (ECOLC_RS16005 and ECOLC_RS06770 and ECOLC_RS06765).
- H+ [periplasm] + Pyruvate [periplasm] ⇌ H+ [cytosol] + Pyruvate [cytosol]. Pyruvate reversible transport via proton symport (periplasm), no gene assigned.
- N-Acetylmuramate [periplasm] + Phosphoenolpyruvate [cytosol] → N-acetylmuramate 6-phosphate [cytosol] + Pyruvate [cytosol]. N-acetylmuramate transport via PEP:Pyr PTS (periplasm), encoded by ECOLC_RS06760 and ECOLC_RS06705 and ECOLC_RS06770 and ECOLC_RS06765.
- N-Acetylneuraminate [periplasm] + H+ [periplasm] → N-Acetylneuraminate [cytosol] + H+ [cytosol]. N-acetylneuraminate proton symport (periplasm), encoded by ECOLC_RS02565.
- Acetate [periplasm] + H+ [periplasm] ⇌ Acetate [cytosol] + H+ [cytosol]. Acetate reversible transport via proton symport (periplasm), no gene assigned.
- L-Alanine [periplasm] + H+ [periplasm] ⇌ L-Alanine [cytosol] + H+ [cytosol]. L-alanine transport in via proton symport (periplasm), no gene assigned.
- Acetate [periplasm] + Sodium [periplasm] → Acetate [cytosol] + Sodium [cytosol]. Na+/Acetate symport (periplasm), encoded by ECOLC_RS21295.
- O-Acetyl-L-serine [cytosol] → O-Acetyl-L-serine [periplasm]. O-Acetyl-L-serine export via facilitated transport, encoded by ECOLC_RS05905 or ECOLC_RS11395.
- 2-Oxoglutarate [periplasm] + H+ [periplasm] ⇌ 2-Oxoglutarate [cytosol] + H+ [cytosol]. 2-oxoglutarate reversible transport via symport (periplasm), encoded by ECOLC_RS05855.
- D-Alanyl-D-alanine [periplasm] + ATP [cytosol] + H2O [cytosol] → ADP [cytosol] + D-Alanyl-D-alanine [cytosol] + H+ [cytosol] + Phosphate [cytosol]. D-alanyl-D-alanine (DalaDala) transport via ABC system (periplasm), encoded by (ECOLC_RS11625 and ECOLC_RS11630 and ECOLC_RS11635 and ECOLC_RS11640 and ECOLC_RS11645) or (ECOLC_RS00895 and ECOLC_RS00905 and ECOLC_RS00910 and ECOLC_RS00915 and dppF).
- Adenine [periplasm] + H+ [periplasm] ⇌ Adenine [cytosol] + H+ [cytosol]. Adenine transport via proton symport (reversible) (periplasm), encoded by ECOLC_RS00315 or ECOLC_RS23110.
- L-Alanine [periplasm] + H+ [periplasm] → L-Alanine [cytosol] + H+ [cytosol]. L-alanine transport in via proton symport (periplasm), encoded by ECOLC_RS20425.
- L-Alanine [periplasm] + ATP [cytosol] + H2O [cytosol] → ADP [cytosol] + L-Alanine [cytosol] + H+ [cytosol] + Phosphate [cytosol]. L-alanine transport via ABC system (periplasm), encoded by livF and livG and ECOLC_RS01380 and ECOLC_RS01360 and livM.
- L-Alanine [periplasm] + Sodium [periplasm] → L-Alanine [cytosol] + Sodium [cytosol]. L-alanine transport in via sodium symport (periplasm), encoded by ECOLC_RS19585.
- Adenosine [periplasm] + H+ [periplasm] → Adenosine [cytosol] + H+ [cytosol]. Adenosine transport in via proton symport (periplasm), encoded by ECOLC_RS03990 or ECOLC_RS06870.
- Adenosylcobalamin [periplasm] + ATP [cytosol] + H2O [cytosol] → Adenosylcobalamin [cytosol] + ADP [cytosol] + H+ [cytosol] + Phosphate [cytosol]. Adenosylcobalamin transport via ABC system (periplasm), encoded by ECOLC_RS10320 and ECOLC_RS10330 and ECOLC_RS18810.
- Allantoin [periplasm] + H+ [periplasm] ⇌ Allantoin [cytosol] + H+ [cytosol]. Allantoin transport in via proton symport (periplasm), encoded by ECOLC_RS16745.
- D-Allose [periplasm] + ATP [cytosol] + H2O [cytosol] → ADP [cytosol] + D-Allose [cytosol] + H+ [cytosol] + Phosphate [cytosol]. D-allose transport via ABC system (periplasm), encoded by ECOLC_RS21185 and ECOLC_RS21180 and ECOLC_RS21190.
- L-Aspartate [periplasm] + H+ [periplasm] ⇌ L-Aspartate [cytosol] + H+ [cytosol]. L-aspartate transport in via proton symport (periplasm), no gene assigned.
- Biotin [periplasm] + H+ [periplasm] → Biotin [cytosol] + H+ [cytosol]. Biotin transport via proton symport (periplasm), no gene assigned.
- L-Asparagine [periplasm] + ATP [cytosol] + H2O [cytosol] → ADP [cytosol] + L-Asparagine [cytosol] + H+ [cytosol] + Phosphate [cytosol]. L-asparagine transport via ABC system (periplasm), no gene assigned.
- L-Asparagine [periplasm] + H+ [periplasm] ⇌ L-Asparagine [cytosol] + H+ [cytosol]. L-asparagine reversible transport via proton symport (periplasm), encoded by ECOLC_RS11815.
- ATP [cytosol] + Cob(I)alamin [periplasm] + H2O [cytosol] → ADP [cytosol] + Cob(I)alamin [cytosol] + H+ [cytosol] + Phosphate [cytosol]. Cob(1)alamin transport via ABC system (periplasm) (EC 3.6.3.33), encoded by ECOLC_RS10320 and ECOLC_RS10330 and ECOLC_RS18810.
- Arbutin [periplasm] + Phosphoenolpyruvate [cytosol] → Arbutin 6-phosphate [cytosol] + Pyruvate [cytosol]. Arbutin transport via PEP:Pyr PTS (periplasm), encoded by (ECOLC_RS23070 and ECOLC_RS06770 and ECOLC_RS06765) or (ECOLC_RS05315 and ECOLC_RS06770 and ECOLC_RS06765).
- Butyrate (n-C4:0) [periplasm] + H+ [periplasm] ⇌ Butyrate (n-C4:0) [cytosol] + H+ [cytosol]. Butyrate transport via proton symport, reversible (periplasm), encoded by ECOLC_RS07640.
- Beta-Alanine [periplasm] + H+ [periplasm] → Beta-Alanine [cytosol] + H+ [cytosol]. Beta-alanine transport in via proton symport (periplasm), encoded by ECOLC_RS20425.
- ATP [cytosol] + Cobinamide [periplasm] + H2O [cytosol] → ADP [cytosol] + Cobinamide [cytosol] + H+ [cytosol] + Phosphate [cytosol]. Cobinamide transport via ABC system (uptake, periplasm) (EC 3.6.3.33), encoded by ECOLC_RS10320 and ECOLC_RS10330 and ECOLC_RS18810.
- L-Aspartate [periplasm] + ATP [cytosol] + H2O [cytosol] → ADP [cytosol] + L-Aspartate [cytosol] + H+ [cytosol] + Phosphate [cytosol]. L-aspartate transport via ABC system (periplasm) (EC 3.6.3.21), encoded by ECOLC_RS16105 and ECOLC_RS16110 and ECOLC_RS16115 and artP.
- L-Aspartate [periplasm] + 2 H+ [periplasm] → L-Aspartate [cytosol] + 2 H+ [cytosol]. Aspartate transport via proton symport (2 H) (periplasm), encoded by ECOLC_RS00990.
- L-Aspartate [periplasm] + 3 H+ [periplasm] → L-Aspartate [cytosol] + 3 H+ [cytosol]. L-asparate transport via proton symport (3 H) (periplasm), encoded by ECOLC_RS20830 or ECOLC_RS21000.
- L-Aspartate [periplasm] + H+ [periplasm] → L-Aspartate [cytosol] + H+ [cytosol]. L-aspartate transport in via proton symport (periplasm), encoded by ECOLC_RS21245.
- Aerobactin [periplasm] + ATP [cytosol] + H2O [cytosol] → ADP [cytosol] + Aerobactin [cytosol] + H+ [cytosol] + Phosphate [cytosol]. Aerobactin transport via ABC system (periplasm), encoded by ECOLC_RS18835 and ECOLC_RS18845 and ECOLC_RS18840.
- ATP [cytosol] + Butanesulfonate [periplasm] + H2O [cytosol] → ADP [cytosol] + Butanesulfonate [cytosol] + H+ [cytosol] + Phosphate [cytosol]. Butanesulfonate transport via ABC system (periplasm), encoded by (ECOLC_RS14295 and ECOLC_RS14310 and ssuC) or (ECOLC_RS17535 and tauB and ECOLC_RS17525).
- L-Ascorbate [periplasm] + Phosphoenolpyruvate [cytosol] → L-ascorbate-6-phosphate [cytosol] + Pyruvate [cytosol]. L-ascorbate transport via PEP:Pyr PTS (periplasm), encoded by ECOLC_RS06770 and ECOLC_RS06765 and ECOLC_RS20535 and ECOLC_RS20540 and ECOLC_RS20545.
- ATP [cytosol] + D-Cysteine [periplasm] + H2O [cytosol] → ADP [cytosol] + D-Cysteine [cytosol] + H+ [cytosol] + Phosphate [cytosol]. D-cysteine uptake via ABC system (periplasm), no gene assigned.
- Cytidine [periplasm] + H+ [periplasm] → Cytidine [cytosol] + H+ [cytosol]. Cytidine transport in via proton symport (periplasm), encoded by ECOLC_RS06870 or ECOLC_RS03990.
- Arsenite [cytosol] + ATP [cytosol] + H2O [cytosol] → ADP [cytosol] + Arsenite [periplasm] + H+ [cytosol] + Phosphate [cytosol]. Arsenite efflux via ATP hydrolysis (periplasm) (EC 3.6.3.16), encoded by ECOLC_RS01125.
- Cyanate [periplasm] + H+ [periplasm] → Cyanate [cytosol] + H+ [cytosol]. Cyanate transport via proton symport (periplasm), encoded by cynX.
- Meso-2,6-Diaminoheptanedioate [periplasm] + ATP [cytosol] + H2O [cytosol] → Meso-2,6-Diaminoheptanedioate [cytosol] + ADP [cytosol] + H+ [cytosol] + Phosphate [cytosol]. M-diaminopimelic acid ABC transport (periplasm), no gene assigned.
- CO2 [periplasm] ⇌ CO2 [cytosol]. CO2 transporter via diffusion (periplasm), spontaneous (no gene).
- Dihydroxyacetone [periplasm] ⇌ Dihydroxyacetone [cytosol]. Dihydroxyacetone transport via facilitated diffusion (periplasm), no gene assigned.
- Deoxycytidine [periplasm] + H+ [periplasm] → Deoxycytidine [cytosol] + H+ [cytosol]. Deoxycytidine transport in via proton symport (periplasm), encoded by ECOLC_RS06870 or ECOLC_RS03990.
- H+ [periplasm] + D-Lactate [periplasm] ⇌ H+ [cytosol] + D-Lactate [cytosol]. D-lactate transport via proton symport (periplasm), encoded by ECOLC_RS00555 or ECOLC_RS03855.
- Deoxyguanosine [periplasm] + H+ [periplasm] → Deoxyguanosine [cytosol] + H+ [cytosol]. Deoxyguanosine transport in via proton symport (periplasm), encoded by ECOLC_RS03990.
- Deoxyadenosine [periplasm] + H+ [periplasm] → Deoxyadenosine [cytosol] + H+ [cytosol]. Deoxyadenosine transport in via proton symport (periplasm), encoded by ECOLC_RS03990 or ECOLC_RS06870.
- D-Alanine [periplasm] + H+ [periplasm] → D-Alanine [cytosol] + H+ [cytosol]. D-alanine transport in via proton symport (periplasm), encoded by ECOLC_RS20425.
- Dimethyl sulfoxide [periplasm] ⇌ Dimethyl sulfoxide [cytosol]. Dimethyl sulfoxide transport via diffusion (periplasm), spontaneous (no gene).
- Deoxyinosine [periplasm] + H+ [periplasm] → Deoxyinosine [cytosol] + H+ [cytosol]. Deoxyinosine transport in via proton symport (periplasm), encoded by ECOLC_RS03990.
- Deoxyuridine [periplasm] + H+ [periplasm] → Deoxyuridine [cytosol] + H+ [cytosol]. Deoxyuridine transport in via proton symport (periplasm), encoded by ECOLC_RS03990 or ECOLC_RS06870.
- H+ [periplasm] + D-Serine [periplasm] → H+ [cytosol] + D-Serine [cytosol]. D-serine transport in via proton symport (periplasm), encoded by ECOLC_RS20425.
- N,N'-diacetylchitobiose [periplasm] + Phosphoenolpyruvate [cytosol] → Diacetylchitobiose-6-phosphate [cytosol] + Pyruvate [cytosol]. Chitobiose transport via PEP:Pyr PTS (periplasm), encoded by ECOLC_RS06765.
- 2-Dehydro-3-deoxy-D-gluconate [periplasm] + H+ [periplasm] ⇌ 2-Dehydro-3-deoxy-D-gluconate [cytosol] + H+ [cytosol]. 2-dehydro-3-deoxy-D-gluconate transport via proton symport, reversible (periplasm), encoded by ECOLC_RS22130.
- ATP [cytosol] + Coprogen [periplasm] + H2O [cytosol] → ADP [cytosol] + Coprogen [cytosol] + H+ [cytosol] + Phosphate [cytosol]. Coprogen transport via ABC system (periplasm), encoded by ECOLC_RS18835 and ECOLC_RS18845 and ECOLC_RS18840.
- ATP [cytosol] + Cys Gly [periplasm] + H2O [cytosol] → ADP [cytosol] + Cys Gly [cytosol] + H+ [cytosol] + Phosphate [cytosol]. L-Cysteinylglycine (Cys-Gly) transport via ABC system (periplasm), encoded by ECOLC_RS00895 and ECOLC_RS00905 and ECOLC_RS00910 and ECOLC_RS00915 and dppF.
- Ethanolamine [periplasm] + H+ [periplasm] → Ethanolamine [cytosol] + H+ [cytosol]. Ethanolamine transport in via proton symport, no gene assigned.
- Ethanol [periplasm] ⇌ Ethanol [cytosol]. Ethanol reversible transport via diffusion (periplasm), spontaneous (no gene).
- Formaldehyde [periplasm] ⇌ Formaldehyde [cytosol]. Formaldehyde transport via diffusion (periplasm), spontaneous (no gene).
- ATP [cytosol] + Ethanesulfonate [periplasm] + H2O [cytosol] → ADP [cytosol] + Ethanesulfonate [cytosol] + H+ [cytosol] + Phosphate [cytosol]. Ethanesulfonate transport via ABC system (periplasm), encoded by ECOLC_RS14295 and ECOLC_RS14310 and ssuC.
- D-Fructose 6-phosphate [periplasm] + 2 Phosphate [cytosol] → D-Fructose 6-phosphate [cytosol] + 2 Phosphate [periplasm]. Fructose-6-phosphate transport via phosphate antiport (periplasm), encoded by ECOLC_RS00185.
- ATP [cytosol] + Sn-Glycero-3-phospho-1-inositol [periplasm] + H2O [cytosol] → ADP [cytosol] + Sn-Glycero-3-phospho-1-inositol [cytosol] + H+ [cytosol] + Phosphate [cytosol]. Sn-glycerol-3-phosphoethanolamine transport via ABC system (periplasm), encoded by ECOLC_RS01410 and ECOLC_RS01405 and ugpC and ECOLC_RS01415.
- ATP [cytosol] + Glycerophosphoserine [periplasm] + H2O [cytosol] → ADP [cytosol] + Glycerophosphoserine [cytosol] + H+ [cytosol] + Phosphate [cytosol]. Sn-glycerol-3-phosphoserine transport via ABC system (periplasm), encoded by ECOLC_RS01410 and ECOLC_RS01405 and ugpC and ECOLC_RS01415.
- L-Galactonate [periplasm] + H+ [periplasm] → L-Galactonate [cytosol] + H+ [cytosol]. L-galactonate transport via proton symport (periplasm), encoded by ECOLC_RS19885.
- D-Glucosamine 6-phosphate [periplasm] + 2 Phosphate [cytosol] → D-Glucosamine 6-phosphate [cytosol] + 2 Phosphate [periplasm]. D-Glucosamine 6-phosphate transport via phosphate antiport (periplasm), encoded by ECOLC_RS00185.
- D-Glucose 6-phosphate [periplasm] + 2 Phosphate [cytosol] → D-Glucose 6-phosphate [cytosol] + 2 Phosphate [periplasm]. Glucose-6-phosphate transport via phosphate antiport (periplasm), encoded by ECOLC_RS00185.
- D-Glucuronate [periplasm] + H+ [periplasm] ⇌ D-Glucuronate [cytosol] + H+ [cytosol]. D-glucuronate transport via proton symport, reversible (periplasm), encoded by ECOLC_RS22130 or ECOLC_RS03215.
- D-Glucarate [periplasm] + H+ [periplasm] ⇌ D-Glucarate [cytosol] + H+ [cytosol]. D-glucarate transport via proton symport, reversible (periplasm), encoded by ECOLC_RS03045 or ECOLC_RS04940.
- ATP [cytosol] + Sn-Glycero-3-phosphocholine [periplasm] + H2O [cytosol] → ADP [cytosol] + Sn-Glycero-3-phosphocholine [cytosol] + H+ [cytosol] + Phosphate [cytosol]. Sn-glycerol-3-phosphocholine transport via ABC system (periplasm), encoded by ECOLC_RS01410 and ECOLC_RS01405 and ugpC and ECOLC_RS01415.
- ATP [cytosol] + D-Glucose [periplasm] + H2O [cytosol] → ADP [cytosol] + D-Glucose [cytosol] + H+ [cytosol] + Phosphate [cytosol]. D-glucose transport via ABC system (periplasm) (EC 3.6.3.17), encoded by ECOLC_RS08030 and ECOLC_RS08025 and ECOLC_RS08035.
- D-Glucose [periplasm] + H+ [periplasm] → D-Glucose [cytosol] + H+ [cytosol]. D-glucose transport in via proton symport (periplasm), encoded by ECOLC_RS04100.
- ATP [cytosol] + Sn-Glycero-3-phosphoethanolamine [periplasm] + H2O [cytosol] → ADP [cytosol] + Sn-Glycero-3-phosphoethanolamine [cytosol] + H+ [cytosol] + Phosphate [cytosol]. Sn-glycerol-3-phosphoethanolamine transport via ABC system (periplasm), encoded by ECOLC_RS01410 and ECOLC_RS01405 and ugpC and ECOLC_RS01415.
- D-Fructose [periplasm] + Phosphoenolpyruvate [cytosol] → D-Fructose 1-phosphate [cytosol] + Pyruvate [cytosol]. D-fructose transport via PEP:Pyr PTS (periplasm), encoded by ECOLC_RS07930 and ECOLC_RS07920 and ECOLC_RS06770 and ECOLC_RS06765.
- ATP [cytosol] + Glycerophosphoglycerol [periplasm] + H2O [cytosol] → ADP [cytosol] + Glycerophosphoglycerol [cytosol] + H+ [cytosol] + Phosphate [cytosol]. Sn-glycerol-3-phosphoglycerol transport via ABC system (periplasm), encoded by ECOLC_RS01410 and ECOLC_RS01405 and ugpC and ECOLC_RS01415.
- D-Galactonate [periplasm] + H+ [periplasm] → D-Galactonate [cytosol] + H+ [cytosol]. D-galactonate transport via proton symport (periplasm), encoded by ECOLC_RS00065.
- Galactitol [periplasm] + Phosphoenolpyruvate [cytosol] → Galactitol 1-phosphate [cytosol] + Pyruvate [cytosol]. Galactitol transport via PEP:Pyr PTS (periplasm), encoded by ECOLC_RS08310 and ECOLC_RS08315 and ECOLC_RS08320 and ECOLC_RS06770 and ECOLC_RS06765.
- D-Galactarate [periplasm] + H+ [periplasm] ⇌ D-Galactarate [cytosol] + H+ [cytosol]. D-galactarte transport via proton symport, reversible (periplasm), encoded by ECOLC_RS04940 or ECOLC_RS03045.
- ATP [cytosol] + L-Glutamine [periplasm] + H2O [cytosol] → ADP [cytosol] + L-Glutamine [cytosol] + H+ [cytosol] + Phosphate [cytosol]. L-glutamine transport via ABC system (periplasm) (EC 3.6.3.21), encoded by ECOLC_RS15200 and ECOLC_RS15205 and glnQ.
- D-Galacturonate [periplasm] + H+ [periplasm] ⇌ D-Galacturonate [cytosol] + H+ [cytosol]. D-galacturonate transport via proton symport, reversible (periplasm), encoded by ECOLC_RS03215.
- D-Gluconate [periplasm] + H+ [periplasm] ⇌ D-Gluconate [cytosol] + H+ [cytosol]. D-gluconate transport via proton symport, reversible (periplasm), encoded by Deleted or ECOLC_RS01485 or ECOLC_RS01590 or Deleted.
- Fumarate [periplasm] + 2 H+ [periplasm] → Fumarate [cytosol] + 2 H+ [cytosol]. Fumarate transport via proton symport (2 H) (periplasm), encoded by ECOLC_RS00990.
- ATP [cytosol] + D-Galactose [periplasm] + H2O [cytosol] → ADP [cytosol] + D-Galactose [cytosol] + H+ [cytosol] + Phosphate [cytosol]. D-galactose transport via ABC system (periplasm) (EC 3.6.3.17), encoded by (ECOLC_RS08030 and ECOLC_RS08025 and ECOLC_RS08035) or (ECOLC_RS20330 and ECOLC_RS20345 and ECOLC_RS20340 and ECOLC_RS20335).
- D-Galactose [periplasm] + H+ [periplasm] → D-Galactose [cytosol] + H+ [cytosol]. D-galactose transport in via proton symport (periplasm), encoded by ECOLC_RS04100.
- D-Glucose [periplasm] + Phosphoenolpyruvate [cytosol] → D-Glucose 6-phosphate [cytosol] + Pyruvate [cytosol]. D-glucose transport via PEP:Pyr PTS (periplasm), encoded by (ECOLC_RS06760 and ECOLC_RS00105 and ECOLC_RS06770 and ECOLC_RS06765) or (ECOLC_RS06760 and ECOLC_RS13415 and ECOLC_RS06770 and ECOLC_RS06765) or (Deleted and ECOLC_RS09750 and ECOLC_RS09745 and ECOLC_RS06770 and ECOLC_RS06765).
- Glycine [periplasm] + H+ [periplasm] ⇌ Glycine [cytosol] + H+ [cytosol]. Glycine transport in via proton symport (periplasm), no gene assigned.
- Glycolate [periplasm] + Sodium [periplasm] → Glycolate [cytosol] + Sodium [cytosol]. Glycolate transport via sodium symport (periplasm), encoded by ECOLC_RS21295.
- Glycolate [periplasm] + H+ [periplasm] ⇌ Glycolate [cytosol] + H+ [cytosol]. Glycolate transport via proton symport, reversible (periplasm), encoded by ECOLC_RS00555 or ECOLC_RS03855.
- ATP [cytosol] + Glycerol 3-phosphate [periplasm] + H2O [cytosol] → ADP [cytosol] + Glycerol 3-phosphate [cytosol] + H+ [cytosol] + Phosphate [cytosol]. Sn-Glycerol 3-phosphate transport via ABC system (periplasm) (EC 3.6.3.20), encoded by ECOLC_RS01410 and ECOLC_RS01405 and ugpC and ECOLC_RS01415.
- Glycine [periplasm] + Sodium [periplasm] → Glycine [cytosol] + Sodium [cytosol]. Glycine transport in via sodium symport (periplasm), encoded by ECOLC_RS19585.
- ATP [cytosol] + Glycine betaine [periplasm] + H2O [cytosol] → ADP [cytosol] + Glycine betaine [cytosol] + H+ [cytosol] + Phosphate [cytosol]. Glycine betaine transport via ABC system (periplasm), encoded by ECOLC_RS08135 and ECOLC_RS08130 and ECOLC_RS08125 and ECOLC_RS08120.
- ATP [cytosol] + L-Glutamate [periplasm] + H2O [cytosol] → ADP [cytosol] + L-Glutamate [cytosol] + H+ [cytosol] + Phosphate [cytosol]. L-glutamate transport via ABC system (periplasm) (EC 3.6.3.21), encoded by ECOLC_RS16105 and ECOLC_RS16110 and ECOLC_RS16115 and artP.
- 4-Aminobutanoate [cytosol] + L-Glutamate [periplasm] ⇌ 4-Aminobutanoate [periplasm] + L-Glutamate [cytosol]. 4-aminobutyrate/glutamate antiport (periplasm), encoded by ECOLC_RS11600.
- 4-Aminobutanoate [periplasm] + H+ [periplasm] → 4-Aminobutanoate [cytosol] + H+ [cytosol]. 4-aminobutyrate transport in via proton symport (periplasm), encoded by ECOLC_RS05575.
- L-Glutamate [periplasm] + H+ [periplasm] ⇌ L-Glutamate [cytosol] + H+ [cytosol]. L-glutamate transport via proton symport, reversible (periplasm), encoded by ECOLC_RS21245.
- (R)-Glycerate [periplasm] + H+ [periplasm] ⇌ (R)-Glycerate [cytosol] + H+ [cytosol]. D-glycerate transport via proton symport, reversible (periplasm), encoded by ECOLC_RS04940 or ECOLC_RS03045.
- Glycine [periplasm] + H+ [periplasm] → Glycine [cytosol] + H+ [cytosol]. Glycine transport in via proton symport (periplasm), encoded by ECOLC_RS20425 or ECOLC_RS09850.
- Glycine betaine [periplasm] + H+ [periplasm] → Glycine betaine [cytosol] + H+ [cytosol]. Glycine betaine transport via proton symport (periplasm), encoded by ECOLC_RS09850 or ECOLC_RS21070.
- Guanine [periplasm] ⇌ Guanine [cytosol]. Guanine transport via diffusion (periplasm), no gene assigned.
- D-Glyceraldehyde [periplasm] ⇌ D-Glyceraldehyde [cytosol]. Glyceraldehyde facilitated diffusion (periplasm), encoded by ECOLC_RS22045.
- Glycerol [cytosol] ⇌ Glycerol [periplasm]. Glycerol transport via channel (periplasm), encoded by ECOLC_RS22045 (can also be spontaneous).
- ATP [cytosol] + Glycerol 2-phosphate [periplasm] + H2O [cytosol] → ADP [cytosol] + Glycerol 2-phosphate [cytosol] + H+ [cytosol] + Phosphate [cytosol]. Sn-Glycerol 2-phosphate transport via ABC system (periplasm), encoded by ECOLC_RS01410 and ECOLC_RS01405 and ugpC and ECOLC_RS01415.
- L-Glutamate [periplasm] + Sodium [periplasm] → L-Glutamate [cytosol] + Sodium [cytosol]. Na+/glutamate symport (periplasm), encoded by ECOLC_RS00320.
- Hydrogen sulfide [cytosol] → Hydrogen sulfide [periplasm]. H2s transport (periplasm), spontaneous (no gene).
- Hydrogen [periplasm] ⇌ Hydrogen [cytosol]. Hydrogen transport diffusion (periplasm), spontaneous (no gene).
- Glycerol 3-phosphate [periplasm] + Phosphate [cytosol] → Glycerol 3-phosphate [cytosol] + Phosphate [periplasm]. Glycerol-3-phosphate : phosphate antiporter (periplasm), encoded by ECOLC_RS07555.
- H+ [periplasm] + Hexanoate (n-C6:0) [periplasm] ⇌ H+ [cytosol] + Hexanoate (n-C6:0) [cytosol]. Hexanoate transport via proton symport, reversible (periplasm), encoded by ECOLC_RS07640.
- Guanine [periplasm] + H+ [periplasm] → Guanine [cytosol] + H+ [cytosol]. Guanine transport in via proton symport (periplasm), encoded by ECOLC_RS00315.
- Guanosine [periplasm] + H+ [periplasm] → Guanosine [cytosol] + H+ [cytosol]. Guanosine transport in via proton symport (periplasm), encoded by ECOLC_RS03990.
- Enterochelin [cytosol] + H+ [periplasm] → Enterochelin [periplasm] + H+ [cytosol]. Enterochelin transport (secretion), encoded by ECOLC_RS16430.
- Hypoxanthine [periplasm] ⇌ Hypoxanthine [cytosol]. Hypoxanthine transport (periplasm), no gene assigned.
- H+ [periplasm] + L-Histidine [periplasm] ⇌ H+ [cytosol] + L-Histidine [cytosol]. L-histidine reversible transport via proton symport (periplasm), encoded by ECOLC_RS19045.
- H2O [periplasm] ⇌ H2O [cytosol]. H2O transport via diffusion (periplasm), encoded by ECOLC_RS14620 (can also be spontaneous).
- ATP [cytosol] + H2O [cytosol] + L-Isoleucine [periplasm] → ADP [cytosol] + H+ [cytosol] + L-Isoleucine [cytosol] + Phosphate [cytosol]. L-isoleucine transport via ABC system (periplasm), encoded by livF and livG and ECOLC_RS01380 and ECOLC_RS01360 and livM.
- H+ [periplasm] + L-Isoleucine [periplasm] ⇌ H+ [cytosol] + L-Isoleucine [cytosol]. L-isoleucine reversible transport via proton symport (periplasm), encoded by ECOLC_RS17365.
- 3-hydroxycinnamic acid [periplasm] + H+ [periplasm] ⇌ 3-hydroxycinnamic acid [cytosol] + H+ [cytosol]. 3-hydroxycinnamic acid transport via proton symport, reversible (periplasm), encoded by ECOLC_RS17580.
- 3-(3-hydroxy-phenyl)propionate [periplasm] + H+ [periplasm] ⇌ 3-(3-hydroxy-phenyl)propionate [cytosol] + H+ [cytosol]. 3-(3-hydroxyphenyl)propionate transport via proton symport, reversible (periplasm), encoded by ECOLC_RS17580.
- ATP [cytosol] + H2O [cytosol] + L-Histidine [periplasm] → ADP [cytosol] + H+ [cytosol] + L-Histidine [cytosol] + Phosphate [cytosol]. L-histidine transport via ABC system (periplasm) (EC 3.6.3.21), encoded by ECOLC_RS07215 and ECOLC_RS07225 and ECOLC_RS07230 and ECOLC_RS07220.
- H+ [periplasm] + L-Homoserine [cytosol] → H+ [cytosol] + L-Homoserine [periplasm]. L-homoserineserine efflux via proton symport, encoded by ECOLC_RS15185 or rhtB.
- H+ [periplasm] + Inosine [periplasm] → H+ [cytosol] + Inosine [cytosol]. Inosine transport in via proton symport (periplasm), encoded by ECOLC_RS03990.
- ATP [cytosol] + H2O [cytosol] + Isethionic acid [periplasm] → ADP [cytosol] + H+ [cytosol] + Isethionic acid [cytosol] + Phosphate [cytosol]. Isethionate transport via ABC system (periplasm), encoded by (ECOLC_RS17535 and tauB and ECOLC_RS17525) or (ECOLC_RS14295 and ECOLC_RS14310 and ssuC).
- ATP [cytosol] + H2O [cytosol] + KDO(2)-lipid IV(A) [cytosol] → ADP [cytosol] + H+ [cytosol] + KDO(2)-lipid IV(A) [periplasm] + Phosphate [cytosol]. KDO(2)-lipid IV A transport via ABC system (periplasm), encoded by ECOLC_RS14410.
- H+ [periplasm] + L-Lactate [periplasm] ⇌ H+ [cytosol] + L-Lactate [cytosol]. L-lactate reversible transport via proton symport (periplasm), encoded by ECOLC_RS00555 or ECOLC_RS03855.
- H+ [periplasm] + L-Leucine [periplasm] ⇌ H+ [cytosol] + L-Leucine [cytosol]. L-leucine reversible transport via proton symport (periplasm), encoded by ECOLC_RS17365.
- H+ [periplasm] + Lipoate [periplasm] → H+ [cytosol] + Lipoate [cytosol]. Lipoate transport via proton symport (periplasm), no gene assigned.
- L-alanine-D-glutamate [periplasm] + H+ [periplasm] → L-alanine-D-glutamate [cytosol] + H+ [cytosol]. L-alanyl-D-glutamate transport in via proton symport (periplasm), encoded by ECOLC_RS10720 or ECOLC_RS01165 or ECOLC_RS20955 or ECOLC_RS15830.
- L-alanine-L-glutamate [periplasm] + H+ [periplasm] → L-alanine-L-glutamate [cytosol] + H+ [cytosol]. L-alanyl-L-glutamate transport in via proton symport (periplasm), encoded by ECOLC_RS10720 or ECOLC_RS01165 or ECOLC_RS20955 or ECOLC_RS15830.
- ATP [cytosol] + H2O [cytosol] + Maltohexaose [periplasm] → ADP [cytosol] + H+ [cytosol] + Maltohexaose [cytosol] + Phosphate [cytosol]. Maltohexaose transport via ABC system (periplasm), encoded by ECOLC_RS21475 and ECOLC_RS21480 and malG and ECOLC_RS21465.
- ATP [cytosol] + H2O [cytosol] + Maltopentaose [periplasm] → ADP [cytosol] + H+ [cytosol] + Maltopentaose [cytosol] + Phosphate [cytosol]. Maltopentaose transport via ABC system (periplasm), encoded by ECOLC_RS21475 and ECOLC_RS21480 and malG and ECOLC_RS21465.
- ATP [cytosol] + H2O [cytosol] + Maltotriose [periplasm] → ADP [cytosol] + H+ [cytosol] + Maltotriose [cytosol] + Phosphate [cytosol]. Maltotriose transport via ABC system (periplasm) (EC 3.6.3), encoded by ECOLC_RS21475 and ECOLC_RS21480 and malG and ECOLC_RS21465.
- ATP [cytosol] + H2O [cytosol] + Maltotetraose [periplasm] → ADP [cytosol] + H+ [cytosol] + Maltotetraose [cytosol] + Phosphate [cytosol]. Maltotetraose transport via ABC system (periplasm) (EC 3.6.3), encoded by ECOLC_RS21475 and ECOLC_RS21480 and malG and ECOLC_RS21465.

Subsystem: Transport, Inner Membrane